Organism: Homo sapiens

Regulation collected from pathway and interaction resources:
1. [this gene product] ([this gene product]) activates [this gene product] [BioGRID, HINT, HPRD, HPRD-phos, HuRI, IntAct, Lit-BM-17, NetPath, PhosphoSite, SIGNOR, iPTMnet; PMID 11835509, 10602478, 10739934, 12972261, 16944299, 17314099, 18815136, 23519676, 25502805, 25910212, 29265822, 37298313, 8245015, 8810265, 19651622, 16189514, 25416956, 31515488, 32296183, 12859952, 17155928, 22869372, 9038158]
2. SET (Protein SET) inhibits [this gene product] [Cui2007, HPRD, SIGNOR, SPIKE, Wang; PMID 12628186, 19254476, 16189514]
3. MYC (Myc proto-oncogene protein) activates [this gene product] [SPIKE, Wang; PMID 11960382, 17093053]
4. PRKAA1 (5'-AMP-activated protein kinase catalytic subunit alpha-1) acts on [this gene product] [RLIMS-P, iPTMnet; PMID 16847342, 17135357]
5. AURKA (Aurora kinase A) acts on [this gene product] [HPRD, Lit-BM-17, PhosphoPoint; PMID 12490715]
6. CCNB1+CDK1 complex activates [this gene product] [SIGNOR; PMID 18234856]
7. CDK1 (Cyclin-dependent kinase 1) activates [this gene product] [HPRD, PhosphoSite, SIGNOR, iPTMnet, phosphoELM; PMID 18234856]
8. ESR1 (Estrogen receptor) activates [this gene product] [SPIKE; PMID 11085516]
9. KSR1 (Kinase suppressor of Ras 1) acts on [this gene product] [HPRD, PhosphoPoint, SIGNOR; PMID 12105213]
10. Signalling regulators without a cited paper, each activates [this gene product]: ACTL6A, KAT5, MAX, PRKAB1, RUVBL1, RUVBL2, TRRAP [Wang]
11. MYC (Myc proto-oncogene protein) induces transcription of [this gene product] [DoRothEA-A, ENCODE-proximal, ExTRI, GEREDB, HTRI, HTRIdb, Pavlidis2021, RegNetwork, TFactS, TRED, DoRothEA confidence A; PMID 11960382, 11983916, 12695333, 14519204, 16440314, 18414489, 18628958]
12. TP53 (Cellular tumor antigen p53) induces transcription of [this gene product] [ARACNe-GTEx, ExTRI, GEREDB, RegNetwork, TFactS, TRED, TRRUST, DoRothEA confidence A; PMID 12669312, 16440314]
13. AR (Androgen receptor) regulates transcription of [this gene product] [HTRIdb; PMID 20610535]
14. ESR1 (Estrogen receptor) induces transcription of [this gene product] [ExTRI, NTNU.Curated; PMID 11796500]
15. EZH2 (Histone-lysine N-methyltransferase EZH2) induces transcription of [this gene product] [IntAct; PMID 27728805]
16. HIF1A (Hypoxia-inducible factor 1-alpha) regulates transcription of [this gene product] [HTRIdb; PMID 19828020]
17. NFIA (Nuclear factor 1 A-type) induces transcription of [this gene product] [ExTRI, NTNU.Curated; PMID 8854401]
18. STAT3 (Signal transducer and activator of transcription 3) induces transcription of [this gene product] [ExTRI, NTNU.Curated, TRRUST, DoRothEA confidence D; PMID 23583378]
19. Phosphorylation at Ser44 by [this gene product] [HPRD, KEA, PhosphoSite, SIGNOR; PMID 8245015, 8810265]
20. Phosphorylation at Ser69 by [this gene product] [HPRD, KEA, PhosphoSite, phosphoELM; PMID 8245015, 8810265]
21. Phosphorylation at Thr94 by CDK1 [PhosphoSite]
22. Phosphorylation at His118 by [this gene product] [PhosphoSite, SIGNOR; PMID 22869372]
23. Phosphorylation at Thr119 by CDK1 [HPRD, PhosphoSite, phosphoELM]
24. Phosphorylation at Ser120 by [this gene product] [HPRD, KEA, PhosphoSite, RLIMS-P, SIGNOR; PMID 19651622, 8810265, 20716420, 22869372]; CDK1 [PhosphoSite, SIGNOR; PMID 18234856]; CCNB1 [SIGNOR; PMID 18234856]
25. Phosphorylation at Ser122 by [this gene product] [HPRD, KEA, RLIMS-P, SIGNOR; PMID 19651622, 8810265, 22869372]
26. Phosphorylation at Ser125 by [this gene product] [HPRD, KEA, SIGNOR; PMID 8810265]
27. Phosphorylation at His143 by [this gene product] [PhosphoSite]
28. Phosphorylation at Ser145 by [this gene product] [HPRD, KEA, PhosphoSite, phosphoELM; PMID 19651622, 8810265]; CDK1 [HPRD, PhosphoSite, phosphoELM]
29. Phosphorylation at Ser147 by [this gene product] [HPRD, KEA, PhosphoSite, phosphoELM; PMID 19651622, 8810265]
30. Phosphorylation at Ser150 by [this gene product] [HPRD, KEA, PhosphoSite, phosphoELM; PMID 8810265]
31. Binding partners, no direction known: APEX1 [Cui2007, HPRD, SPIKE, Wang; PMID 12524539, 16189514]; FXR2 [IntAct, SPIKE; PMID 19060904, 21653829, 31515488]; GORASP2 [HPRD, SPIKE; PMID 16189514, 16713569]; ITGB1 [HPRD, Lit-BM-17, SPIKE; PMID 11919189, 16189514]; MCF2 [IntAct, SPIKE; PMID 18470881]; MEN1 [SPIKE; PMID 16997566]; NME2 [HINT, IntAct, Lit-BM-17, SPIKE; PMID 17314099, 33961781, 21988832]; NME3 [HINT, HPRD, IntAct, SPIKE; PMID 33961781, 11042679, 16189514, 25416956, 31515488, 16713569]; NME4 [HINT, HPRD, HuRI, IntAct, SPIKE; PMID 27499296, 33961781, 16189514, 25416956, 31515488, 32296183]; NTAQ1 [HPRD, HuRI, IntAct, SPIKE; PMID 16189514, 19060904, 31515488, 32296183, 17145710]; POLR1C [HPRD, HuRI, IntAct, SPIKE; PMID 16189514, 21988832, 25416956, 31515488, 32296183]; PRUNE1 [HPRD, Lit-BM-17; PMID 10602478, 11687967]; RORA [HPRD, InnateDB, SPIKE; PMID 8858107, 16713569]; STRAP [IntAct, Lit-BM-17, NetPath, SPIKE; PMID 17314099]; TERF1 [HINT, HPRD, Lit-BM-17, SPIKE; PMID 11701125, 9480811]; TIAM1 [HPRD, Wang; PMID 11274357]

Intercellular roles and location: extracellular, intracellular
NetPath pathways: Transforming growth factor beta (TGF-beta) receptor

Target: NME1
Identifier: P15531
Protein name: Nucleoside diphosphate kinase A